PREB (prolactin regulatory element binding)
Homo sapiens, OmniPath curated transcription factor targets

Targets, with the resources that list them (4):
- CCL2 (C-C motif chemokine ligand 2): CollecTRI, CytReg, DoRothEA, ExTRI, NTNU.Curated, TRRUST; PMID 19426980
- CD79A (CD79a molecule): PAZAR; PMID 11994467
- PRL (prolactin): CollecTRI, DoRothEA, ExTRI, TRRUST; PMID 10194769, 16752178, 18755803, 19267880, 19426980, 20411477, 20643408, 20960102
- VPREB1 (V-set pre-B cell surrogate light chain 1): CollecTRI, ExTRI, PAZAR; PMID 1730257, 1730258, 11994467
